Automatic matches of the figure's words to Homo sapiens gene names (unchecked): GSK3B, CDK5, MTOR

Caption: Potential association between Alcohol Use Disorder and manifestation of Alzheimer’s disease (AD). Chronic alcohol intake triggers oxidative stress, increases amyloid precursor protein (APP), presenilin (PS1) and nicastrin expression that serves as a basis for amyloid β (aβ) production and aβ aggregates. Chronic alcohol intake reduces phosphorylation of proteins associated with mTOR/AKT pathway and increases total tau expression. Chronic alcohol activates CDK5 and Glycogen synthase kinase-3 β (GSK3β) and hyperphosphorylates Tau protein into Tau tangles. Aggregates of aβ directly causes neurodenegeration and also through tau tangles. Hyperphosphorylation of tau proteins results in loss of microtubule stability, causing neurodegeneration.
Paper: Alcohol Use Disorder, Neurodegeneration, Alzheimer’s and Parkinson’s Disease: Interplay Between Oxidative Stress, Neuroimmune Response and Excitotoxicity. Haziq Kamal, et al. Front Cell Neurosci. 2020;14:282. PMC7488355, F3
Pathway figure: Association between Alcohol Use Disorder and manifestation of Alzheimer’s disease (AD)
